Lactic Acidemia
Source: PathBank, through Pathway Commons. Organism: Homo sapiens.
Genes (7): AARS1, AARS2, AGXT, GPT, GPT2, MPC1, PC
Small molecules (13): 2-oxoglutaric acid; ADP; ATP; L-alanine; L-glutamic acid; adenosine 5'-monophosphate; diphosphate(4-); glycine; glyoxylic acid; hydrogencarbonate; oxaloacetic acid; phosphate(3-); pyruvic acid
These relations were computed from reaction records, so a cited paper may support only one of the underlying steps.

Relations between its molecules:
AGXT catalyses a step that precedes the step catalysed by AARS1, AARS2 [PMID 6783036]; GPT2 [PMID 6783036, 11863375]; GPT [PMID 1931970, 6783036]; PC.
GPT catalyses a step that precedes the step catalysed by AARS1 [PMID 1931970, 7654687, 9119391, 11863375, 16906134]; AARS2 [PMID 1931970]; AGXT [PMID 1931970, 6783036]; MPC1, PC.
GPT2 catalyses a step that precedes the step catalysed by AARS1, AARS2 [PMID 11863375]; AGXT [PMID 6783036, 11863375]; MPC1; PC [PMID 4826475, 9585002, 10229653, 11863375, 12437512, 18613815 and 4 more].
MPC1 catalyses a step that precedes the step catalysed by AGXT, GPT, GPT2; PC [PMID 4822737, 4826475, 9585002, 9597748, 10229653, 11945601 and 14 more].
ATP is consumed under control of AARS1, AARS2, PC.
glycine is consumed under control of AGXT.
Each of L-glutamic acid, 2-oxoglutaric acid is consumed under control of GPT, GPT2.
glyoxylic acid is consumed under control of AGXT [PMID 1703535, 2363689, 3416563, 12899834, 15802217].
L-alanine is consumed under control of AARS1, AARS2; AGXT [PMID 1703535, 9038835, 9783918]; GPT, GPT2 [PMID 11863375].
hydrogencarbonate is consumed under control of PC [PMID 4826475, 6548474, 9585002, 9597748, 10229653, 12437512 and 4 more].
pyruvic acid is consumed under control of AGXT, GPT, GPT2, PC.
ATP is used to produce ADP, adenosine 5'-monophosphate, diphosphate(4-), oxaloacetic acid, phosphate(3-).
glycine is used to produce L-alanine, glyoxylic acid.
L-glutamic acid is used to produce 2-oxoglutaric acid, L-alanine.
glyoxylic acid is used to produce glycine, pyruvic acid.
L-alanine is used to produce glycine [PMID 1703535, 9038835, 9783918, 15240345]; L-glutamic acid, diphosphate(4-), pyruvic acid; adenosine 5'-monophosphate [PMID 911815, 1874447, 1998498, 2176490, 2785919, 3170595 and 23 more].
hydrogencarbonate is used to produce ADP, oxaloacetic acid, phosphate(3-).
2-oxoglutaric acid is used to produce L-glutamic acid, pyruvic acid.
pyruvic acid is used to produce 2-oxoglutaric acid, ADP, L-alanine, glyoxylic acid, oxaloacetic acid, phosphate(3-).
Each of AARS1, AARS2 controls production of adenosine 5'-monophosphate, diphosphate(4-).
AGXT controls production of glycine [PMID 1703535, 9038835, 9783918]; glyoxylic acid, pyruvic acid; L-alanine [PMID 9783918, 10960483].
Each of GPT, GPT2 controls production of 2-oxoglutaric acid, L-glutamic acid, pyruvic acid; L-alanine [PMID 11863375].
PC controls production of ADP, oxaloacetic acid, phosphate(3-).
ATP reacts with L-alanine, hydrogencarbonate, pyruvic acid.
Each of glycine, L-glutamic acid, hydrogencarbonate reacts with pyruvic acid.
glyoxylic acid reacts with L-alanine.
L-alanine reacts with 2-oxoglutaric acid.
MPC1 controls transport of the chemical pyruvic acid.